RhaS regulon
Salmonella typhimurium LT2, RegPrecise 3

Biological process: Rhamnose utilization
Effector: Rhamnose
Regulator family: AraC
Regulator locus tag: STM4048
Regulog: RhaS - Enterobacteriales
Regulator type: Transcription factor
Regulation mode: activator
Size: 12 genes in 5 operons
Method: comparative genomics reconstruction; positions are relative to the first gene's start codon

Regulated operons:
- rhaT. Sites: TTCTTTGCATTGTTGCCA-(14)-TGTCGTTATGATGAAGGT at -271 (score 9.7); TTAACGTGCTGATTGCCA-(15)-CGGCAATCGTTATAAGGT at -127 (score 7.8). Genes: rhaT (STM4050): L-rhamnose:proton symporter.
- rhaS-rhaR. Site: ACCTTCTCGTTACTGACA-(14)-TGGCAACAAGGCAAAGAT at -232 (score 10.5). Genes: rhaS (STM4048): L-rhamnose operon transcriptional activator RhaS, AraC family; rhaR (STM4049): L-rhamnose operon transcriptional activator RhaR, AraC family.
- rhiN2. Site: CTCTTTGCGTTTTTGCCA-(15)-TGGCAGAAACAAAAAGGT at -146 (score 11.1). Genes: rhiN2 (STM1911): Rhamnogalacturonyl hydrolase (EC 3.2.1.172).
- rhiA-rhiB-rhiC. Site: ATCTTTCTTTTGGTGCCA-(14)-TGGCAAAATCAAGAAGGT at -106 (score 10.7). Genes: rhiA (STM4054): predicted rhamnogalacturonide TRAP transporter, substrate-binding subunit; rhiB (STM4053): predicted rhamnogalacturonide TRAP transporter, small transmembrane subunit; rhiC (STM4052): predicted rhamnogalacturonide TRAP transporter, large transmembrane subunit.
- rhaB-rhaA-rhaD-rhaZ-rhaM. Site: ATCTTTGCCTTGTTGCCA-(14)-TGTCAGTAACGAGAAGGT at -105 (score 11.3). Genes: rhaB (STM4047): Rhamnulokinase (EC 2.7.1.5); rhaA (STM4046): L-rhamnose isomerase (EC 5.3.1.14); rhaD (STM4045): Rhamnulose-1-phosphate aldolase (EC 4.1.2.19); rhaZ (STM4044): L-lactaldehyde reductase; rhaM (STM4043): L-rhamnose mutarotase.
